Type: synthetic organic

Targets:
LPA1 receptor [LPAR1] (agonist; pEC50 6.6; human; PMID 31790581)
LPA1 receptor [LPAR1] (agonist; pKd 7.7; human; PMID 31790581)

Ligand: UCM-05194